Ndufaf2 (MGI:MGI:1922847)
GO-CAM causal activity model. Organism: Mus musculus.

Annotated activities:
- Ndufaf2 acts causally upstream of or within mitochondrial respiratory chain complex I assembly [mutant phenotype: PMID 23702311]
- Ndufaf2 acts causally upstream of or within negative regulation of insulin secretion involved in cellular response to glucose stimulus [mutant phenotype: PMID 22587331]
Other statements:
- Ndufaf2 (located in mitochondrion) [sequence orthology: GO_REF:0000008]